PENTOSE PHOSPHATE PATHWAY in Cricetulus griseus
Subsystem of iCHOv1, a genome-scale metabolic model of Cricetulus griseus. It holds 35 reactions and 23 genes.

reaction | equation | compartment | EC | gene rule | PMID
Arabinose reductase | L-Arabinose + H+ + NADPH → L Arabinitol + NADP+ | cytosol | 1.1.1.21, 1.1.1.2 | Akr1b8 or Akr1b1 or LOC100757262 or LOC100758120 or Akr1b8 | -
L-arabinitol 4-dehydrogenase | L Arabinitol + NAD+ ⇌ H+ + NADH + L-Xylulose | cytosol | 1.1.1.12 | - | -
Xylulose reductase | H+ + NADPH + L-Xylulose ⇌ NADP+ + Xylitol | cytosol | 1.1.1.10 | Dcxr | -
Xylitol dehydrogenase  D xyulose forming | NAD+ + Xylitol ⇌ H+ + NADH + D-Xylulose | cytosol | 1.1.1.14, 1.1.1.9 | - | -
Xylulokinase | ATP + D-Xylulose → ADP + H+ + D-Xylulose 5-phosphate | cytosol | 2.7.1.17 | Xylb | -
Ribulose 5-phosphate 3-epimerase | D-Ribulose 5-phosphate ⇌ D-Xylulose 5-phosphate | cytosol | 5.1.3.1 | Rpe | -
Transketolase | Alpha-D-Ribose 5-phosphate + D-Xylulose 5-phosphate ⇌ Glyceraldehyde 3-phosphate + Sedoheptulose 7-phosphate | cytosol | 2.2.1.1 | Tktl1 or Tkt or Tktl2 | -
Transaldolase | Glyceraldehyde 3-phosphate + Sedoheptulose 7-phosphate ⇌ D-Erythrose 4-phosphate + D-Fructose 6-phosphate | cytosol | 2.2.1.2 | Taldo1 | -
Transketolase | D-Erythrose 4-phosphate + D-Xylulose 5-phosphate ⇌ D-Fructose 6-phosphate + Glyceraldehyde 3-phosphate | cytosol | 2.2.1.1 | Tktl1 or Tkt or Tktl2 | -
Xylitol:NAD oxidoreductase Pentose and glucuronate interconversions EC:1.1.1.15 | NAD+ + Xylitol ⇌ H+ + NADH + L-Xylulose | cytosol | 1.1.1.14, 1.1.1.10, 1.1.1.15 | - | -
Deoxyribokinase | ATP + Deoxyribose → 2-Deoxy-D-ribose 5-phosphate + ADP + H+ | cytosol | 2.7.1.15 | Rbks | -
Deoxyribose-phosphate aldolase | 2-Deoxy-D-ribose 5-phosphate → Acetaldehyde + Glyceraldehyde 3-phosphate | cytosol | 4.1.2.4 | Dera | -
Phosphopentomutase 2 (deoxyribose) | 2-Deoxy-D-ribose 1-phosphate ⇌ 2-Deoxy-D-ribose 5-phosphate | cytosol | 5.4.2.7 | - | -
Glucose-6-phosphate dehydrogenase, endoplasmic reticulum | D-Glucose 6-phosphate + NAD+ ⇌ 6-phospho-D-glucono-1,5-lactone + H+ + NADH | endoplasmic reticulum | 1.1.1.363, 1.1.1.388 | H6pd | -
Glucose 6 phosphate dehydrogenase  endoplasmic reticulum | D-Glucose 6-phosphate + NADP+ ⇌ 6-phospho-D-glucono-1,5-lactone + H+ + NADPH | endoplasmic reticulum | 1.1.1.363, 1.1.1.49 | H6pd | -
6-phosphogluconolactonase, endoplasmic reticulum | 6-phospho-D-glucono-1,5-lactone + H2O → 6-Phospho-D-gluconate + H+ | endoplasmic reticulum | 3.1.1.31 | H6pd | -
Phosphogluconate dehydrogenase, endoplasmic reticulum | 6-Phospho-D-gluconate + NADP+ → CO2 + NADPH + D-Ribulose 5-phosphate | endoplasmic reticulum | 1.1.1.44, 1.1.1.351 | - | -
D-Ribose-5-phosphate ketol-isomerase Pentose phosphate pathway EC:5.3.1.6 | Alpha-D-Ribose 5-phosphate ⇌ D-Ribulose 5-phosphate | endoplasmic reticulum | 5.3.1.6 | - | -
Glucose 6-phosphate dehydrogenase | D-Glucose 6-phosphate + NADP+ ⇌ 6-phospho-D-glucono-1,5-lactone + H+ + NADPH | cytosol | 1.1.1.363, 1.1.1.49 | G6pd | -
6-phosphogluconolactonase | 6-phospho-D-glucono-1,5-lactone + H2O → 6-Phospho-D-gluconate + H+ | cytosol | 3.1.1.31 | Pgls | -
Phosphogluconate dehydrogenase | 6-Phospho-D-gluconate + NADP+ → CO2 + NADPH + D-Ribulose 5-phosphate | cytosol | 1.1.1.44, 1.1.1.351 | Pgd | -
Ribose-5-phosphate isomerase | Alpha-D-Ribose 5-phosphate ⇌ D-Ribulose 5-phosphate | cytosol | 5.3.1.6 | Rpia | -
L-gulonate 3-dehydrogenase | L-gulonate + NAD+ ⇌ 3-Dehydro-L-gulonate + H+ + NADH | cytosol | 1.1.1.45 | Cryl1 | -
Dehydro-L-gulonate decarboxylase | 3-Dehydro-L-gulonate + H+ → CO2 + L-Xylulose | cytosol | 4.1.1.34 | - | -
Gulonate dehydrogenase, endoplasmic reticulum | D-Glucuronate + H+ + NADPH ⇌ L-gulonate + NADP+ | endoplasmic reticulum | 1.1.1.19, 1.1.1.2 | - | -
Hydrolysis of glycylphenylalanine | Glycylphenylalanine + H2O → Glycine + L-Phenylalanine | cytosol | 3.4.11.2 | - | -
Phosphopentomutase | Alpha-D-Ribose 1-phosphate ⇌ Alpha-D-Ribose 5-phosphate | cytosol | 5.4.2.7, 5.4.2.2 | Pgm2 | -
Phosphoribosylpyrophosphate synthetase | ATP + Alpha-D-Ribose 5-phosphate ⇌ AMP + H+ + 5-Phospho-alpha-D-ribose 1-diphosphate | cytosol | 2.7.6.1 | Prps2 or LOC100759137 or Prps1 | -
Ribokinase | ATP + D-Ribose → ADP + H+ + Alpha-D-Ribose 5-phosphate | cytosol | 2.7.1.15 | Rbks | -
D-ribulokinase (D-ribulose) | ATP + D-Ribulose → ADP + H+ + D-Ribulose 5-phosphate | cytosol | 2.7.1.16, 2.7.1.47 | - | -
Gluconokinase | ATP + D-Gluconate → 6-Phospho-D-gluconate + ADP + H+ | cytosol | 2.7.1.12 | - | -
UDPglucuronate uridine-monophosphohydrolase | H2O + UDP-D-glucuronate → D-Glucuronate 1-phosphate + 2 H+ + UMP | cytosol | - | - | -
Glucuronate 1-phosphate phosphatase | D-Glucuronate 1-phosphate + H2O → D-Glucuronate + Phosphate | cytosol | - | - | -
UDP-glucuronate glucuronohydrolase | H2O + UDP-D-glucuronate → D-Glucuronate + H+ + UDP | cytosol | 2.4.1.17 | - | -
Ribitol:NAD+ 2-oxidoreductase Pentose and glucuronate interconversions EC:1.1.1.56 | H+ + NADH + D-Ribose ⇌ NAD+ + Ribitol | cytosol | 1.1.1.21 | - | -

Genes: Akr1b8, Akr1b1, LOC100757262, LOC100758120, Rbks, Dera, H6pd, G6pd, Pgd, Cryl1, Pgls, Pgm2, Prps2, LOC100759137, Prps1, Rpe, Rpia, Taldo1, Tktl1, Tkt, Tktl2, Dcxr, Xylb